Reactions with no subsystem in Parageobacillus thermoglucosidasius
Subsystem of Parageobacillus thermoglucosidasius NCIMB 11955 genome-scale model (BioModels BIOMD0000001084), a genome-scale metabolic model of Parageobacillus thermoglucosidasius. It holds 70 reactions and 114 genes.

1. diphosphate phosphohydrolase (IDPh), EC 3.6.1.1
   H2O + Pyrophosphate -> H+ + 2 Orthophosphate  (cytosol)
   Genes: RTMO00131 or RTMO05104
   Rhea 24576; KEGG R00004; MetaNetX MNXR100808

2. 2-Oxoglutarate carboxy-lyase (OXGDC), EC 4.1.1.71
   2-Oxoglutarate + H+ -> CO2 + Succinate semialdehyde  (cytosol)
   Genes: RTMO03224
   Rhea 10524; KEGG R00272; MetaNetX MNXR102243

3. glycine:NAD+ oxidoreductase (deaminating) (GLYOR), EC 1.4.1.10
   H2O + NAD+ + Glycine -> Ammonium + NADH + Glyoxylate + H+  (cytosol)
   Genes: RTMO02817 or RTMO03185
   Rhea 15721; KEGG R00365; MetaNetX MNXR106492

4. 2-dehydropantoate formaldehyde-lyase (3-methyl-2-oxobutanoate-forming) (2DHPFALDL), EC 4.1.2.12
   2-Dehydropantoate -> 3-Methyl-2-oxobutanoic + Formaldehyde  (cytosol)
   Genes: RTMO04195
   Rhea 23276; KEGG R01216; MetaNetX MNXR94792

5. UDP-alpha-D-galactose:undecaprenyl-phosphate galactose phosphotransferase (UAGUDPGPTRANS), EC 2.7.8.6
   di-trans,poly-cis-Undecaprenyl phosphate + UDP-D-galactose + H+ -> alpha-D-Galactosyl-diphosphoundecaprenol + UMP  (cytosol)
   Genes: RTMO02544
   Rhea 11652; KEGG R01535; MetaNetX MNXR107045

6. N-acetyl-D-mannosamine N-acetylmannosaminohydrolase (ACMANAHY), EC 3.2.1.-, 5.1.3.14
   H2O + UDP-N-acetyl-D-mannosamine -> UDP + N-Acetyl-D-mannosamine  (cytosol)
   Genes: RTMO00038 or RTMO02911 or RTMO05209 or RTMO03290
   KEGG R02707; MetaNetX MNXR143489

7. protein-Npi-phosphohistidine-sugar phosphotransferase (TREPT), EC 2.7.1.69
   Trehalose + Protein N(pi)-phospho-L-histidine -> Trehalose 6-phosphate + prohis  (cytosol)
   Genes: RTMO01493 or RTMO01651 or RTMO02809 or RTMO00292 or RTMO01416 or RTMO01761 or RTMO02649 or RTMO01045 or RTMO02653 or RTMO01415 or RTMO03200 or RTMO00881 or RTMO00973 or RTMO01762 or RTMO02850 or RTMO01653 or RTMO00506 or RTMO01763 or RTMO03199 or RTMO01417 or RTMO02849 or RTMO02812 or RTMO03198 or RTMO02654 or RTMO01785 or RTMO01652 or RTMO01492 or RTMO00511 or RTMO01418 or RTMO01633
   KEGG R06229, R02780

8. Isochorismate pyruvate-hydrolase (ICHORT), EC 3.3.2.1
   H2O + Isochorismate -> Pyruvate + 2,3-Dihydro-2,3-dihydroxybenzoate  (cytosol)
   Genes: RTMO03326
   Rhea 11112; KEGG R03037; MetaNetX MNXR100785

9. 2,3-dihydro-2,3-dihydroxybenzoate:NAD+ oxidoreductase (DHBD), EC 1.3.1.28
   NAD+ + 2,3-Dihydro-2,3-dihydroxybenzoate <-> 2,3-Dihydroxybenzoate + NADH + H+  (cytosol)
   Genes: RTMO03329
   Rhea 23824; KEGG R01505; MetaNetX MNXR97368

10. ATP:2,3-dihydroxybenzoate adenylyltransferase (DHBS), EC 2.7.7.58
   2,3-Dihydroxybenzoate + ATP + H+ -> Pyrophosphate + (2,3-Dihydroxybenzoyl)adenylate  (cytosol)
   Genes: RTMO03327
   Rhea 20229; KEGG R01504; MetaNetX MNXR97369

11. pyruvate dehydrogenase complex (PDH), EC 1.2.1.-, 1.8.1.4, 1.2.1.51, 1.2.4.1, 2.3.1.12
   CoA + Pyruvate + NAD+ -> CO2 + Acetyl-CoA + NADH  (cytosol)
   Genes: RTMO00827 or RTMO00137 or RTMO00828 or RTMO03630 or RTMO03629 or RTMO01601 or RTMO04026 or RTMO00832 or RTMO01152 or RTMO00831 or RTMO00139 or RTMO00135 or RTMO00138
   Rhea 28042; KEGG R00209; MetaNetX MNXR102425

12. acetyl-CoA:acetoin O-acetyltransferase (ACTNAT), EC 2.3.1.190
   CoA + NAD+ + Acetoin <-> Acetyl-CoA + NADH + H+ + Acetaldehyde  (cytosol)
   Genes: RTMO05992
   KEGG R09524

13. chloride:oxygen oxidoreductase (CHLACOR), EC 1.13.11.49
   Chloride + Oxygen + H+ -> Chlorous acid  (cytosol)
   Genes: RTMO04840
   Rhea 21404; KEGG R05721; MetaNetX MNXR109781

14. nitric oxide, NAD(P)H2:oxygen oxidoreductase (NODOx), EC 1.14.12.17
   2 Nitric oxide + NADH + 2 Oxygen -> 2 Nitrate + NAD+ + H+  (cytosol)
   Genes: RTMO02323
   Rhea 19469; KEGG R05724; MetaNetX MNXR101996

15. Nitrite:(acceptor) oxidoreductase (QH2NOR), EC 1.7.99.4
   Menaquinol + Nitrate -> H2O + Menaquinone + Nitrite  (cytosol)
   Genes: RTMO03773 or RTMO03776 or RTMO04417 or RTMO03775
   Rhea 29119; KEGG R02165; MetaNetX MNXR143481

16. NADH Dehydrogenase (ubiquinone & 3.5 protons) (NADHDH), EC 1.6.5.3
   Menaquinone [cytosol] + NADH [cytosol] + 4.5 H+ [cytosol] -> Menaquinol [cytosol] + NAD+ [cytosol] + 3.5 H+ [extracellular space]
   Genes: RTMO06053
   KEGG R11945

17. Cytochrome oxidase bo3 (ubiquinol: 2.5 protons) (CYTBO3)
   Menaquinol [cytosol] + 0.5 Oxygen [cytosol] + 2.5 H+ [cytosol] -> H2O [cytosol] + Menaquinone [cytosol] + 2.5 H+ [extracellular space]
   Genes: RTMO06054
   MetaNetX MNXR97035

18. Selenate reductase (SELR)
   Menaquinol + Selenate -> H2O + Menaquinone + Selenite  (cytosol)
   Genes: RTMO06074
   Rhea 34939, 34940; MetaNetX MNXR104323

19. nitric oxide, NADPH2:oxygen oxidoreductase (NODOy), EC 1.14.12.17
   2 Nitric oxide + NADPH + 2 Oxygen -> 2 Nitrate + NADP+ + H+  (cytosol)
   Genes: RTMO02323
   Rhea 19465; KEGG R05725; MetaNetX MNXR101997

20. dimethyallyl diphosphate:NADP+ oxidoreductase (H2MB4POR), EC 1.17.1.2
   1-Hydroxy-2-methyl-2-butenyl + NADPH + H+ -> H2O + Dimethylallyl + NADP+  (cytosol)
   Genes: RTMO00109
   KEGG R07219

21. isopentenyl-diphosphate:NAD+ oxidoreductase (IPPPNADHOR), EC 1.17.1.2
   1-Hydroxy-2-methyl-2-butenyl + NADH + H+ -> H2O + Isopentenyl + NAD+  (cytosol)
   Genes: RTMO00109
   KEGG R08209

22. Farnesyl diphosphate:Isopentenyl diphosphate farnesyl cistransferase (FRDPT), EC 2.5.1.-
   Isopentenyl + trans,trans-Farnesyl -> Pyrophosphate + trans,trans,cis-Geranylgeranyl + H+  (cytosol)
   Genes: RTMO00417 or RTMO00808
   Rhea 31279; KEGG R05555; MetaNetX MNXR109677

23. geranylneryl-diphosphate:isopentenyl-diphosphate geranylnerylcistransferase (IPDPCT), EC 2.5.1.-
   Isopentenyl + trans,trans,cis-Geranylgeranyl + H+ -> di-trans,poly-cis-Pentaprenyl diphosphate + Pyrophosphate  (cytosol)
   Genes: RTMO00808 or RTMO00417
   KEGG R08748; MetaNetX MNXR112247

24. ditrans,dicis-pentaprenyl-diphosphate:isopentenyl-diphosphate pentaprenylcistransferase (CCTTPENPP), EC 2.5.1.-
   di-trans,poly-cis-Pentaprenyl diphosphate + Isopentenyl -> di-trans,poly-cis-Hexaprenyl diphosphate + Pyrophosphate + H+  (cytosol)
   Genes: RTMO00808 or RTMO00417
   KEGG R08749; MetaNetX MNXR112248

25. ditrans,tricis-hexaprenyl-diphosphate:isopentenyl-diphosphate hexaprenylcistransferase (DTPCHEXPPCT), EC 2.5.1.-
   di-trans,poly-cis-Hexaprenyl diphosphate + Isopentenyl -> di-trans,poly-cis-Heptaprenyl diphosphate + Pyrophosphate + H+  (cytosol)
   Genes: RTMO00417 or RTMO00808
   KEGG R08750; MetaNetX MNXR112249

26. ditrans,tetracis-heptaprenyl-diphosphate:isopentenyl-diphosphate heptaprenylcistransferase (DTPCHEPPCT), EC 2.5.1.-
   di-trans,poly-cis-Heptaprenyl diphosphate + Isopentenyl -> di-trans,poly-cis-Octaprenyl diphosphate + Pyrophosphate + H+  (cytosol)
   Genes: RTMO00417 or RTMO00808
   KEGG R08751; MetaNetX MNXR112250

27. ditrans,pentacis-octaprenyl-diphosphate:isopentenyl-diphosphate octaprenylcistransferase (DTPCOCPPCT), EC 2.5.1.-
   di-trans,poly-cis-Octaprenyl diphosphate + Isopentenyl -> di-trans,poly-cis-Nonaprenyl diphosphate + Pyrophosphate + H+  (cytosol)
   Genes: RTMO00417 or RTMO00808
   KEGG R08752; MetaNetX MNXR112251

28. ditrans,hexacis-nonaprenyl-diphosphate:isopentenyl-diphosphate nonaprenylcistransferase (DTPCNOPPCT), EC 2.5.1.-
   di-trans,poly-cis-Nonaprenyl diphosphate + Isopentenyl -> di-trans,poly-cis-Decaprenyl diphosphate + Pyrophosphate + H+  (cytosol)
   Genes: RTMO00417 or RTMO00808
   KEGG R08753; MetaNetX MNXR112252

29. di-trans,poly-cis-decaprenyl-diphosphate:isopentenyl-diphosphate undecaprenylcistransferase (DECDPPP), EC 2.5.1.-
   di-trans,poly-cis-Decaprenyl diphosphate + Isopentenyl -> Pyrophosphate + 3 H+ + Undecaprenyldiphosphate  (cytosol)
   Genes: RTMO00808 or RTMO00417
   Rhea 18249; KEGG R07269; MetaNetX MNXR110952

30. Octaprenyl diphosphate synthase (HEPDPP), EC 2.5.1.-
   Isopentenyl + all-trans-Heptaprenyl -> all-trans-Octaprenyl diphosphate + Pyrophosphate + 2 H+  (cytosol)
   Genes: RTMO00808 or RTMO00417
   KEGG R05611; MetaNetX MNXR109713

31. Heptaprenyl synthase (HEXTT), EC 2.5.1.-
   Isopentenyl + all-trans-Hexaprenyl -> Pyrophosphate + H+ + all-trans-Heptaprenyl  (cytosol)
   Genes: RTMO00808 or RTMO00417
   Rhea 20836; KEGG R05612; MetaNetX MNXR100621

32. Hexaprenyl synthase (PPTT), EC 2.5.1.-
   Isopentenyl + all-trans-Pentaprenyl -> Pyrophosphate + all-trans-Hexaprenyl + H+  (cytosol)
   Genes: RTMO00808 or RTMO00417
   Rhea 22632; KEGG R05613; MetaNetX MNXR103150

33. geranylgeranyl-diphosphate:isopentenyl-diphosphate transtransferase (GGTT), EC 2.5.1.81
   Isopentenyl + Geranylgeranyl -> Pyrophosphate + H+ + all-trans-Pentaprenyl  (cytosol)
   Genes: RTMO00417 or RTMO00808
   Rhea 25694; KEGG R07475; MetaNetX MNXR100137

34. 2-Oxoglutarate dehydrogenase complex (AKGDH), EC 1.2.1.52, 2.3.1.61, 1.8.1.4, 1.2.4.2
   CoA + 2-Oxoglutarate + NAD+ -> CO2 + Succinyl-CoA + NADH  (cytosol)
   Genes: RTMO00874 or RTMO00873 or RTMO00135 or RTMO00827 or RTMO01152
   Rhea 27786; KEGG R08549; MetaNetX MNXR95655

35. UDP-N-acetyl-D-glucosamine:undecaprenyl-phosphate N-acetyl-D-glucosamine phosphotransferase (ACGAMT), EC 2.7.8.33
   di-trans,poly-cis-Undecaprenyl phosphate + UDP-N-acetyl-D-glucosamine -> N-Acetyl-D-glucosaminyldiphosphoundecaprenol + H+ + UMP  (cytosol)
   Genes: RTMO03840 or RTMO03744 or RTMO02554 or RTMO04828 or RTMO05952
   Rhea 28090; KEGG R08856; MetaNetX MNXR112349

36. Hydrolysis of Gentiobiose (GTBIHY)
   H2O + Gentiobiose -> 2 D-Glucose  (cytosol)
   Genes: RTMO06028
   Note: Assumed reaction

37. Hydrolysis of Turanose (TURAHY)
   H2O + D-Turanose -> D-Fructose + D-Glucose  (cytosol)
   Genes: RTMO06030
   Note: Assumed reactions based on data

38. 5-dehydro-D-gluconate reductase (DGLCN5R), EC 1.1.1.69
   NADPH + H+ + 5-Dehydro-D-gluconate -> D-Gluconate + NADP+  (cytosol)
   Genes: RTMO06034
   Rhea 23939; KEGG R01740; MetaNetX MNXR107148
   Note: Assumed reaction from experimental data and bioinformatic indication

39. methyl-beta-galactosidase (BGAL)
   H2O + Methyl D-glucopyranoside -> D-Glucose + Methanol  (cytosol)
   Genes: RTMO06036
   Note: Assumed reaction from experimental data. This is a side reaction of the normal B-galactosidase

40. D-Tagatose-1-phosphate kinase (TAG1PK)
   ATP + H+ + D-Tagatose 1-phosphate -> ADP + D-Tagatose 1,6-bisphosphate  (cytosol)
   Genes: RTMO06039
   Note: Assumed reaction from experimental data and bioinformatic indication

41. ATP synthase (four protons for one ATP) (ATPS4r), EC 7.1.2.2
   ADP [cytosol] + Orthophosphate [cytosol] + 4 H+ [extracellular space] <-> H2O [cytosol] + ATP [cytosol] + 3 H+ [cytosol]
   Genes: RTMO06049
   MetaNetX MNXR96136

42. Hydrolysis of L-Ribulose-5-phosphate (RU5PHY)
   H2O + L-Ribulose 5-phosphate -> L-Ribulose + H+ + Orthophosphate  (cytosol)
   Genes: RTMO06062
   Note: Added reaction to allow biomass formation. ATP is captured in GAM

43. Hydrolysis of L-Xylulose-5-phosphate (XU5PHY)
   H2O + D-Xylulose 5-phosphate -> D-Xylulose + H+ + Orthophosphate  (cytosol)
   Genes: RTMO06063
   Note: Added reaction to allow biomass formation. ATP is captured in GAM

44. Hydrolysis of Mannose-6-phosphate (M6PHY)
   H2O + D-Mannose-6-phosphate -> D-Mannose + H+ + Orthophosphate  (cytosol)
   Genes: RTMO06064
   Note: Added reaction to allow biomass formation. ATP is captured in GAM

45. Transport of L-Methionine (METabc)
   H2O [cytosol] + ATP [cytosol] + L-Methionine [extracellular space] -> L-Methionine [cytosol] + H+ [cytosol] + ADP [cytosol] + Orthophosphate [cytosol]
   Genes: RTMO06105

46. acceptor regeneration (ACCR)
   NAD+ + Hydrogen-acceptor -> NADH + Acceptor  (cytosol)
   Genes: RTMO06124
   Note: Assumed regeneration with NADH

47. acceptor regeneration variant 2 (ACCR2)
   NADPH + Acceptor 2 -> NADP+ + Hydrogen-Acceptor 2  (cytosol)
   Genes: RTMO06125
   Note: Assumed regeneration with NADPH

48. 1,4-dihydroxy-2-napthoyl-CoA thioesterase (DHNCOAT)
   H2O + 1,4-Dihydroxy-2-naphthoyl-CoA -> CoA + 2 H+ + 1,4-Dihydroxy-2-naphthoate  (cytosol)
   Genes: RTMO06127
   MetaNetX MNXR97413

49. Autoinducer-2 kinase (AI2K)
   (4S)-4,5-Dihydroxypentan-2,3-dione + ATP -> H+ + ADP + (4S)-4-hydroxy-5-phosphonooxypentane-2,3-dione  (cytosol)
   Genes: RTMO06128

50. Phospho-AI-2 isomerase (PAI2I)
   (4S)-4-hydroxy-5-phosphonooxypentane-2,3-dione -> 3-hydroxy-5-phosphonooxypentane-2,4-dione  (cytosol)
   Genes: RTMO06129

51. 3-hydroxy-2,4-pentadione 5-phosphate thiolase (PAI2T)
   CoA + H+ + 3-hydroxy-5-phosphonooxypentane-2,4-dione -> Acetyl-CoA + Glyceronephosphate  (cytosol)
   Genes: RTMO06130

52. Glycerone phosphate phosphohydrolase (ALKP), EC 3.1.3.-, 3.1.3.2, 3.1.3.1
   H2O + Glyceronephosphate -> Glycerone + H+ + Orthophosphate  (cytosol)
   Genes: RTMO01667
   Rhea 51728; KEGG R01010; MetaNetX MNXR95764

53. 5-deoxyadenosine nuclosidase (5DOAN)
   H2O + 5'-Deoxyadenosine -> Adenine + Deoxyribose  (cytosol)
   Genes: RTMO06134
   Rhea 29862, 29860; MetaNetX MNXR95069

54. BshA
   (S)-Malate + UDP-N-acetyl-D-glucosamine -> UDP + S-malyl N-acetyl-alpha-D-glucosaminide  (cytosol)
   Genes: RTMO06136
   Rhea 33383

55. BshB12
   H2O + S-malyl N-acetyl-alpha-D-glucosaminide -> Acetate + S-malyl alpha-D-glucosaminide  (cytosol)
   Genes: RTMO06137
   Rhea 33411

56. BshC
   H+ + L-Cysteine + S-malyl alpha-D-glucosaminide -> H2O + Bacillithiol  (cytosol)
   Genes: RTMO06138
   Rhea 33427

57. Propanyl-CoA:[acyl-carrier-protein] S-malonyltransferase (PCOATA)
   Acyl-carrier + Propanoyl-CoA <-> CoA + H+ + Propionyl-ACP  (cytosol)
   Genes: RTMO06148

58. 2-oxoisovalerate dehydrogenase (acylating; 3-methyl-2-oxopentanoate) (OIVD3), EC 1.2.1.25
   CoA + NAD+ + (S)-3-Methyl-2-oxopentanoic + 4 H+ -> (S)-2-Methylbutanoyl-CoA + CO2 + NADH  (cytosol)
   Genes: RTMO06149
   Rhea 30907, 30908; MetaNetX MNXR102174

59. CoA:[acyl-carrier-protein] S-acetyltransferase (2MBATA)
   Acyl-carrier + (S)-2-Methylbutanoyl-CoA -> CoA + 4 H+ + 2-methylbutanoyl-ACP  (cytosol)
   Genes: RTMO06150

60. 3-methylbutyryl-CoA:[acyl-carrier-protein] transferase (IVCOATA)
   Acyl-carrier + 3-Methylbutanoyl-CoA <-> CoA + H+ + 3-Methylbutanoyl-ACP  (cytosol)
   Genes: RTMO06151

61. isobutyryl-CoA:[acyl-carrier-protein] transferase (IBCOATA)
   Acyl-carrier + 2-Methylpropanoyl-CoA <-> CoA + H+ + 2-Methylpropanoyl-ACP  (cytosol)
   Genes: RTMO06152

62. Pseudoreaction to create general acyl-ACP chain (ACYLACP)
   0.041 Octadecanoyl-[acyl-carrier protein] + 0.347 Hexadecanoyl-[acp] + 0.025 Tetradecanoyl-[acp] + 0.027 Pentadecanoyl-ACP(n-C15:0ACP) + 0.024 Heptadecanoyl-ACP(n-C17:0ACP) + 0.006 2methyl-tetradecanoyl-ACP(anteiso-C15:0ACP) + 0.037 2methyl-hexadecanoyl-ACP(anteiso-C17:0ACP) + 0.096 3-methyl-tetradecanoyl-ACP(iso-C15:0ACP) + 0.114 3-methyl-hexadecanoyl-ACP(iso-C17:0ACP) + 0.004 2-methyl-Tridecanoyl-ACP(iso-C14:0ACP) + 0.279 2-Methyl-Pentadecanoyl-ACP(iso-C16:0ACP) -> Generic Acyl-ACP fatty acid  (cytosol)
   Genes: RTMO06153

63. CoA:[acyl-carrier-protein] transferase (ACYAC)
   Acyl-carrier + Generic Acyl-CoA <-> CoA + H+ + Generic Acyl-ACP fatty acid  (cytosol)
   Genes: RTMO06154

64. Inorganic triphosphatase (PPA2), EC 3.6.1.25
   H2O + Triphosphate -> Pyrophosphate + H+ + Orthophosphate  (cytosol)
   Genes: RTMO06155
   Rhea 14158, 14160; KEGG R00138; MetaNetX MNXR103069

65. UDPglucose:salicyl-alcohol beta-D-glucosyltransferase (SALGT), EC 2.4.1.172
   UDP-glucose + Salicyl -> UDP + Salicin  (cytosol)
   Genes: RTMO06158
   KEGG R03558

66. S-Adenosyl-4-methylthio-2-oxobutanoate sink (DM_amob_c)
   S-Adenosyl-4-methylthio-2-oxobutanoate ->  (cytosol)
   Genes: RTMO06168

67. Nonanal sink (DM_nonal_c)
   Nonanal ->  (cytosol)
   Genes: RTMO06172

68. dialurate sink (DM_diur_c)
   dialurate ->  (cytosol)
   Genes: RTMO06174

69. reduced ferredoxin:H+ oxidoreductase (HYDA), EC 1.12.7.2
   2 Reduced + 2 H+ <-> Hydrogen + 2 Oxidized  (cytosol)
   Genes: RTMO02070
   Rhea 17445; KEGG R00019; MetaNetX MNXR100757

70. anaerobic carbon-monoxide dehydrogenase (COOR), EC 1.2.2.4
   H2O + 2 Oxidized + CO -> CO2 + 2 Reduced + 2 H+  (cytosol)
   Genes: RTMO01435 or RTMO01438 or RTMO01437
   Rhea 13981; KEGG R04698; MetaNetX MNXR109057